# T-box(Leu) regulon

Organism: Clostridium sp. SS2/1
Source: RegPrecise 3
Regulator type: RNA regulatory element
Size: 1 genes in 1 operons
Method: comparative genomics reconstruction; positions are relative to the first gene's start codon

Regulated operons:
Operon leuA1
  Element: TTTAAATACAATGAT... at -306 (score 142.8)
  leuA1 (CLOSS21_00446): 2-isopropylmalate synthase (EC 2.3.3.13)

Biological process: Amino acid metabolism
Effector: Leu-tRNA
Regulator family: RF00230
Regulog: T-box(Leu) - Clostridiaceae
